MNXR178372: RXN0-1683.ce.maizeexp.6G-KESTOTETRAOSE_6G-KESTOTETRAOSE

Reaction: neokestose (MNXM8203) [side 1] = neokestose (MNXM8203) [side 2]
Mass and charge balanced. Transport between compartments.
Compounds:
- neokestose (MNXM8203; metacycM:NEOKESTOSE), C18H32O16, charge 0, SMILES OC[C@H]1O[C@@](CO)(OC[C@H]2O[C@H](O[C@]3(CO)O[C@H](CO)[C@@H](O)[C@@H]3O)[C@H](O)[C@@H](O)[C@@H]2O)[C@@H](O)[C@@H]1O

The same reaction in each source database:
- ModelSEED rxn28568 (RXN0-1683.ce.maizeexp.6G-KESTOTETRAOSE_6G-KESTOTETRAOSE): 6G-kestotriose [outside] = 6G-kestotriose [inside]
